homoserine O-succinyltransferase (Homoserine O-succinyltransferase, metA, UniProt P07623)

Organism: Escherichia coli K-12
EC: 2.3.1.46
Copies in the complex: 2

Function:
Involved in transferase activity, transferring acyl groups. Succinyl-CoA + L-homoserine = CoA + O- succinyl-L-homoserine.

Reactions catalysed:
L-Homoserine + Succinyl-CoA => Coenzyme A + O-succinyl-L-homoserine